ascorbate glutathione cycle

Organisms with evidence: Populus trichocarpa, Arabidopsis thaliana, Brassica rapa, Cucumis sativus, Cucurbita pepo medullosa, Pisum sativum, Solanum tuberosum, Spinacia oleracea
Source: PlantCyc 17.0

Identifier: PWY-2261
Pathway class: Reactive Oxygen Species Degradation
Expected taxonomic range: Viridiplantae
References: PMID 17899442, 15012235, 12954611, 12223704, 11997377

Summary:
Many metabolic processes, including respiration, photosynthetic electron transport and oxidation of glycolate in photorespiration, generate active oxygen species such as singleton oxygen and hydrogen peroxide. The toxic singleton oxygen and hydrogen peroxide can damage membrane lipids and certain enzymes and thus interrupt the cell function. The ascorbate-glutathione cycle scavenges hydrogen peroxide. In this cycle, ascorbate and glutathione are not consumed. They transfer reducing power from NADPH and reduce hydrogen peroxide to H2O. Hydrogen peroxide is reduced to H2O by ascorbate peroxidase using ascorbate, which generates monodehydroascorbate. Monodehydroascorbate is a radical. It can be reduced to ascorbate by monodehydroascorbate reductase. If not reduced rapidly, monodehydroascorbate is disproportionated into ascorbate and dehydroascorbate. Dehydroascorbate is reduced to ascorbate by dehydroascorbate reductase using reduced glutathione as the reducing agent. Oxidized glutathione is in-turn reduced by glutathione reductase using NADPH. The ascorbate-glutathione cycle presents in at least four different subcellular locations including the cytosol, chloroplast, mitochondrion and peroxisome. Studies of the Arabidopsis enzymes of the pathway show that the same set of enzymes, including ascorbate peroxidase, monodehydroascorbate reductase and glutathione reductase, are dual targeted to chloroplast and mitochondrion[PMID 12954611].

Reaction steps:
1. dehydroascorbate + 2 glutathione => L-ascorbate + glutathione disulfide (EC 1.8.5.1; 1.8.5.1-RXN)
   enzyme: glutathione dehydrogenase (ascorbate) [Arabidopsis thaliana], encoded by AT1G75270, AT1G19570, AT5G16710
   enzyme: dehydroascorbate reductase [Spinacia oleracea], gene not recorded; inhibited by (indol-3-yl)acetate; evidence: PMID 11148269. Note: This is the non-chloroplast isoenzyme. A chloroplast stromal isoenzyme was also purified and characterized from spinach leaves. The two isoenzymes together account for over 90% of the total dehydroascorbate reductase activity in spinach leaves.
   enzyme: dehydroascorbate reductase [Spinacia oleracea], gene not recorded; inhibited by (indol-3-yl)acetate; evidence: PMID 11148269. Note: A chloroplast stromal isoenzyme and a non-chloroplast located isoenzyme have been purified and characterized from spinach leaves. The two isoenzymes together account for over 90% of the total dehydroascorbate reductase activity in spinach leaves.
   follows step 4
2. 2 L-ascorbate + hydrogen peroxide + 2 H+ => 2 monodehydroascorbate radical + 2 H2O (EC 1.11.1.11; RXN-3521)
   enzyme: ascorbate peroxidase [Spinacia oleracea], encoded by APXT; located in chloroplast thylakoid; evidence: PMID 11997377, 9578600. Note: Plant ascorbate peroxidase isoenzymes have been purified and characterized from at least five different subcellular locations including cytosol, chloroplast stroma, thylakoid membrane, mitochondria and microbody membrane. See for a comprehensive review. In the study by Yoshimura et al. the cytosolic, chloroplast stromal and thylakoid membrane-bound isoenzymes of spinach were expressed and purified from E.coli, and the enzyme properties were characterized. The cytosolic isoenzyme shows a distinct substrate preference for pyrogaroll. Its activity towards pyrogaroll is 3.5 times more than ascorbate, whereas pyrogaroll is not a good substrate of the other two isoenzymes. Other electron donors tested including glutathione, cytochrome C and NAD(P)H can not serve as substitutes of ascorbate.
   enzyme: ascorbate peroxidase [Solanum tuberosum], gene not recorded; inhibited by p-hydroxymercuribenzoate; evidence: PMID 11997377. Note: Plant ascorbate peroxidase isoenzymes have been purified and characterized from at least five different subcellular locations including cytosol, chloroplast stroma, thylakoid membrane, mitochondria and microbody membrane. See for a comprehensive review.
   enzyme: ascorbate peroxidase [Spinacia oleracea], gene not recorded; evidence: PMID 11997377. Note: Plant ascorbate peroxidase isoenzymes have been purified and characterized from at least five different subcellular locations including cytosol, chloroplast stroma, thylakoid membrane, mitochondria and microbody membrane. See for a comprehensive review.
   enzyme: ascorbate peroxidase [Spinacia oleracea], encoded by APX1; evidence: PMID 11997377, 9578600. Note: Plant ascorbate peroxidase isoenzymes have been purified and characterized from at least five different subcellular locations including cytosol, chloroplast stroma, thylakoid membrane, mitochondria and microbody membrane. See for a comprehensive review. In the study by Yoshimura et al. the cytosolic, chloroplast stromal and thylakoid membrane-bound isoenzymes of spinach were expressed and purified from E.coli, and the enzyme properties were characterized. The cytosolic isoenzyme shows a distinct substrate preference for pyrogaroll. Its activity towards pyrogaroll is 3.5 times more than ascorbate, whereas pyrogaroll is not a good substrate of the other two isoenzymes. Other electron donors tested including glutathione, cytochrome C and NAD(P)H can not serve as substitutes of ascorbate.
   enzyme: L-ascorbate peroxidase [Arabidopsis thaliana], encoded by APX1 (AT1G07890); located in cytosol. Note: The APX1 ascorbate peroxidase is predicted to be a cytosolic enzyme that plays a crucial role in reducing hydrogen peroxide levels in Arabidopsis leaves [PMID 12694594, 15608336]. In general, ascorbate peroxidases produce the monodehydroascorbate radical radical, but this can undergo spontaneous disproportionation to produce dehydroascorbate.
   enzyme: ascorbate peroxidase [Brassica rapa], gene not recorded; inhibited by azide, hydrogen cyanide; evidence: PMID 11997377. Note: Plant ascorbate peroxidase isoenzymes have been purified and characterized from at least five different subcellular locations including cytosol, chloroplast stroma, thylakoid membrane, mitochondria and microbody membrane. See for a comprehensive review. This cytosolic isoenzyme is a monomer and is the major ascorbate peroxidase isoenzyme found in Brassica rapa leaves. The chloroplast stromal isoenzyme accounts for 20% of the total enzyme activity in leaves.
   follows step 3
3. monodehydroascorbate radical + NAD(P)H => L-ascorbate + NAD(P)+ + H+ (EC 1.6.5; RXN-3522)
   enzyme: monodehydroascorbate reductase [Pisum sativum], gene not recorded; inhibited by 5,5'-dithio-bis-2-nitrobenzoate, p-chloromercuribenzoate; evidence: PMID 7983054. Note: The authors couldn't confirm whether this is a cytosolic or peroxisomal isoenzyme.
   enzyme: monodehydroascorbate reductase [Cucumis sativus], gene not recorded; inhibited by dicoumarol (competitive)
4. 2 monodehydroascorbate radical => L-ascorbate + dehydroascorbate + 2 H+ (RXN-3523; spontaneous)
   follows step 2

Genes (5): AT1G75270, AT1G19570, AT5G16710, APXT, APX1
